Text mining of the figure suggests these Homo sapiens genes: FAS, ACD, IGH

Caption: The levels of related differential metabolites identified in the NS, CDDP, and CDDP+ High Fas Groups are showed in the histogram. The different metabolites in the colored square frame refer to the same species of LysoPC, PC, and PE. The red squares represent metabolites found in the study, whereas the gray squares represent metabolites not found in the study, which were predictable metabolites in the pathway network. The solid arrows indicate the direct production of downstream or upstream metabolites and dotted arrows indicated the indirect production of downstream or upstream metabolites, * means statistic differences (P < 0.05) between CDDP Group versus NS Group, # means statistic differences (P < 0.05) between CDD+ High Fas Group versus CDDP Group.
Paper: Metabolomics study of fasudil on cisplatin-induced kidney injury. Demeng Xia, et al. Biosci Rep. 2019 Nov 29;39(11):BSR20192940. PMC6863766, Figure 5
Pathway figure: Metabolomics study of fasudil on cisplatin-induced kidney injury
